7 reactions in ModelSEED biochemistry, ordered through shared intermediates.

1. NADH + O2 + H+ + 3,4-dichlorotoluene => NAD + 3,4-dichloro-6-methyl-cis-1,2-dihydro-1,2-dihydroxycyclohexa-3,5-diene
  RXN-10092.c, rxn20850
2. NAD + 3,4-dichloro-6-methyl-cis-1,2-dihydro-1,2-dihydroxycyclohexa-3,5-diene => NADH + H+ + 3,4-dichloro-6-methylcatechol
  RXN-10095.c, rxn20853
3. O2 + 3,4-dichloro-6-methylcatechol => 2 H+ + 2,3-dichloro-5-methyl-muconate
  RXN-10098.c, rxn20855
4. 2,3-dichloro-5-methyl-muconate <=> Cl- + 5-chloro-2-methyl-dienelactone
  RXN-10103.c, rxn20857
5. H2O + 5-chloro-2-methyl-dienelactone => H+ + 5-chloro-2-methyl-maleylacetate
  RXN-10104.c, rxn20858
6. 2-chloro-2-(2-chloro-4-methyl-5-oxofuran-2-yl)acetate => H+ + 2,3-dichloro-5-methyl-muconate
  unnamed reaction, rxn43905
7. 2-chloro-2-(2-chloro-4-methyl-5-oxofuran-2-yl)acetate <=> H+ + Cl- + 5-chloro-2-methyl-dienelactone
  unnamed reaction, rxn44506

The MetaCyc pathway above is 3,4-dichlorotoluene degradation.
Classes: Dichlorotoluene Degradation; Chlorotoluene Degradation; Chloroaromatic Compound Degradation; Chlorinated Compound Degradation; Aromatic Compound Degradation; Degradation/Utilization/Assimilation